A human disease entry

Genes:
* (AD1) APP (amyloid beta precursor protein)
* (AD2) APOE (apolipoprotein E)
* (AD3) PSEN1 (presenilin 1)
* (AD4) PSEN2 (presenilin 2)
* (AD9) ABCA7 (ATP binding cassette subfamily A member 7)
* (AD17) TREM2 (triggering receptor expressed on myeloid cells 2)
* (AD18) ADAM10 (ADAM metallopeptidase domain 10)

Pathways:
* IGSF CAM signaling (hsa04517)

Networks:
* this disease (nt06460)
* Pathways of neurodegeneration (nt06466)
* Unfolded protein response (nt06534)
* Efferocytosis (nt06535)
* IgSF CAM signaling (nt06546)

Drugs:
* Donepezil hydrochloride
* Rivastigmine
* Rivastigmine tartrate
* Galantamine hydrobromide
* Benzgalantamine gluconate
* Memantine hydrochloride
* Aducanumab
* Lecanemab
* Donanemab
* Memantine and donepezil

Name of this disease: Alzheimer disease
KEGG disease H00056
Also called: Dementia due to Alzheimer disease
Category: Neurodegenerative disease

Alzheimer disease (AD) is a chronic disorder that slowly destroys neurons and causes serious cognitive disability. AD is associated with senile plaques and neurofibrillary tangles (NFTs). Amyloid-beta (Abeta), a major component of senile plaques, has various pathological effects on cell and organelle function. To date genetic studies have revealed four genes that may be linked to autosomal dominant or familial early onset AD (FAD). These four genes include: amyloid precursor protein (APP), presenilin 1 (PS1), presenilin 2 (PS2), and apolipoprotein E (ApoE). All mutations associated with APP and PS proteins can lead to an increase in the production of Abeta peptides, specifically the more amyloidogenic form, Abeta42. It was proposed that Abeta forms Ca2+ permeable pores and binds to and modulates multiple synaptic proteins, including NMDAR, mGluR5, and VGCC, leading to the overfilling of neurons with calcium ions. Consequently, cellular Ca2+ disruptions will lead to neuronal apoptosis, autophagy deficits, mitochondrial abnormality, defective neurotransmission, impaired synaptic plasticity, and neurodegeneration in AD. FAD-linked PS1 mutation downregulates the unfolded protein response and leads to vulnerability to ER stress.

Disease pathway maps:
* Alzheimer disease (hsa05010)

Classification:
* Human diseases in ICD-11 classification > 08 Diseases of the nervous system > Disorders with neurocognitive impairment as a major feature > 8A20  Alzheimer disease
* Pathway-based classification of diseases > Cellular processes > nt06546  IgSF CAM signaling
* Pathway-based classification of diseases > Cellular processes > nt06534  Unfolded protein response
* Pathway-based classification of diseases > Cellular processes > nt06535  Efferocytosis

Comment:
* Disease class: tauopathy
* Affected region: hippocampus, cerebral cortex
* Microscopic lesion: amyloid plaques, neurofibrillary tangles, Lewy bodies (seen in Lewy body variant)

Cross-references:
* ICD-11: 8A20
* MeSH: D000544
* OMIM: 104300 104310 607822 606889 608907 615080 615590

References:
* Kim J et al. The role of apolipoprotein E in Alzheimer's disease. Neuron 63:287-303 (2009) PMID:19679070 [AD2]
* Kim D and Tsai LH. Bridging physiology and pathology in AD. Cell 137:997-1000 (2009) doi:10.1016/j.cell.2009.05.042
* Bertram L and Tanzi RE. Thirty years of Alzheimer's disease genetics: the implications of systematic meta-analyses. Nat Rev Neurosci 9:768-78 (2008) doi:10.1038/nrn2494
* Bird TD. Genetic aspects of Alzheimer disease. Genet Med 10:231-9 (2008) doi:10.1097/GIM.0b013e31816b64dc
* Thomas P and Fenech M. A review of genome mutation and Alzheimer's disease. Mutagenesis 22:15-33 (2007) doi:10.1093/mutage/gel055
* Goedert M and Spillantini MG. A century of Alzheimer's disease. Science 314:777-81 (2006) doi:10.1126/science.1132814
* Fazekas F et al. The impact of our genes: consequences of the apolipoprotein E polymorphism in Alzheimer disease and multiple sclerosis. J Neurol Sci 245:35-9 (2006) PMID:16631796 [AD2]
* Rocchi A et al. Causative and susceptibility genes for Alzheimer's disease: a review. Brain Res Bull 61:1-24 (2003) doi:10.1016/S0361-9230(03)00067-4
* Mullan M et al. A locus for familial early-onset Alzheimer's disease on the long arm of chromosome 14, proximal to the alpha 1-antichymotrypsin gene. Nat Genet 2:340-2 (1992) PMID:1303291 [AD3]
* Rogaev EI et al. Familial Alzheimer's disease in kindreds with missense mutations in a gene on chromosome 1 related to the Alzheimer's disease type 3 gene. Nature 376:775-8 (1995) PMID:7651536 [AD4]
* Cuyvers E et al. Mutations in ABCA7 in a Belgian cohort of Alzheimer's disease patients: a targeted resequencing study. Lancet Neurol 14:814-822 (2015) PMID:26141617 [AD9]
* Jonsson T et al. Variant of TREM2 associated with the risk of Alzheimer's disease. N Engl J Med 368:107-16 (2013) PMID:23150908 [AD17]
* Kim M et al. Potential late-onset Alzheimer's disease-associated mutations in the ADAM10 gene attenuate {alpha}-secretase activity. Hum Mol Genet 18:3987-96 (2009) PMID:19608551 [AD18]
